Vindesine
Rattus norvegicus, Comparative Toxicogenomics Database, MeSH D014751

Vindesine results in decreased susceptibility to protein:
- Ngf (PMID 9524088)
